Operon: ynfB-speG
Species: Escherichia coli K-12 MG1655
Database: RegulonDB 14.5
Location: 1655808-1656744, forward strand
Promoter sequences: the transcription start is the capital letter

Genes in order:
1. ynfB (b1583): DUF1283 domain-containing protein YnfB
2. speG (b1584): spermidine N-acetyltransferase

Transcription units:
- ynfB, speG, from promoter ynfBp (sigma38), start -99 from ynfB, sequence aaaatagtaacgttgttttaatcatctttgtctcttattgacatcatgtatagttataggGcgacataatatcatcaatat; repressed by GadX. Weak evidence.
